MNXR176407: NAD(P)H-dependent TDP-3,4-diketo-2,6-dideoxy-D-glucose 3-ketoreductase

Reaction: NAD(P) + dTDP-4-dehydro-2,6-dideoxy-alpha-D-glucose = NAD(P)H + dTDP-2,6-dideoxy-D-glycero-hex-2-enos-4-ulose
Not balanced or not checked.
EC numbers: 1.17.1.-

The same reaction in each source database:
- ModelSEED rxn22871 (NAD(P)H-dependent TDP-3,4-diketo-2,6-dideoxy-D-glucose 3-ketoreductase; RXN-12405.c; dTDP-3,4-diketo-2,6-dideoxy-D-glucose 3-ketoreductase): dTDP-4-oxo-2,6-dideoxy-alpha-D-glucose + NAD-P-OR-NOP = H+ + dTDP 1-ester with (6R)-5,6-dihydro-4-hydroxy-6-methyl-5-oxo-2H-pyran + NADH-P-OR-NOP
